CDKN2B (cyclin-dependent kinase inhibitor 2B (p15, inhibits CDK4))
Signalling relations curated in SPIKE. Organism: Homo sapiens.

- Member of: CDKN2s (family)
- Upstream: MYC-MAX-MIZ1 inhibits (-) CDKN2B by transcription regulation [Staller 2001, PMID 11283613]
- Upstream: FOXO1 regulates (effect not stated) CDKN2B by transcription regulation [Katayama 2008, PMID 17873901]
- Upstream: EZH2 inhibits (-) CDKN2B by transcription regulation [Chi 2010, PMID 20574448]
- Upstream: FOXO3 activates (+) CDKN2B by transcription regulation [Katayama 2008, PMID 17873901]
- Interacts with: CEP126 (Y2H) [PMID 16169070, 17145710]; PIK3R4 (Y2H) [PMID 16169070]; ARPC3 (IP) [PMID 16169070]; CDK4 (IP) [PMID 16169070, 16189514]; MAGEA11 (IP) [PMID 16189514]; ELP1 (IP) [PMID 16169070]; CDK2AP1 (IP) [PMID 16189514]; CCDC90B (Y2H) [PMID 16169070]